MNXR160111: O-antigen group O:7 polymerase yielding a short O antigen length (15 repeat units)

Reaction: Periplasmic O antigen group O:7 polysaccharide with a short chain length (15 repeat units) + 4 undecaprenyl diphosphate = 5 Cytoplasmic O antigen group O:7 repeat unit on undecaprenyl diphosphate carrier
Not balanced or not checked.
Compounds:
- Periplasmic O antigen group O:7 polysaccharide with a short chain length (15 repeat units) (MNXM1092406; biggM:OA7_ST)
- undecaprenyl diphosphate (MNXM1364680; chebi:53042), C55H92O7P2, charge 0, SMILES CC(C)=CCCC(C)=CCCC(C)=CCCC(C)=CCCC(C)=CCCC(C)=CCCC(C)=CCCC(C)=CCCC(C)=CCCC(C)=CCCC(C)=CCOP(=O)(O)OP(=O)(O)O
- Cytoplasmic O antigen group O:7 repeat unit on undecaprenyl diphosphate carrier (MNXM1094392; biggM:udcpdglcnac_b1_3_man_a1_2_man_a_2_man_b1_2_man)

The same reaction in each source database:
- BiGG OA7PST (O-antigen group O:7 polymerase yielding a short O antigen length (15 repeat units)): 4 Undecaprenyl diphosphate + Periplasmic O antigen group O:7 polysaccharide with a short chain length (15 repeat units) = 5 Cytoplasmic O antigen group O:7 repeat unit on undecaprenyl diphosphate carrier
